CASP2 (Homo sapiens): relations recorded in Comparative Toxicogenomics Database
This database curates links between chemicals and genes. Its gene-to-gene pairs are inferred by rule, often only because both genes are linked to the same chemical, so the cited papers may not show a direct effect.

CASP2 changes the state of BAK1 [PMID 16617056]; BAX [PMID 16617056]; CASP9 [PMID 18723477]; PRKCD; PTK2 [PMID 22002103].
CASP2 has its expression controlled by CD274 [PMID 29960019]; ESR2 [PMID 20623183]; LEP; SUMO1 [PMID 29242151].
CASP2 has its state changed by ABCB1 [PMID 14757846, 15861398]; ABCG2 [PMID 12869632, 14757846, 19232821]; AKR1B1 [PMID 14757846, 37257577]; MUC1 [PMID 17308071, 30041514]; SLC22A4 [PMID 14757846, 37453608]; SLC22A5 [PMID 14757846, 37453608]; SLC29A4 [PMID 14757846, 37453608]; SLC31A1 [PMID 10663630, 25594011]; SLC9A1 [PMID 14757846]; SLCO1B1 [PMID 16534140, 19054763, 22022402]; SLCO1B3 [PMID 16534140, 19054763]; SOD2 [PMID 18852132]; SULT2A1 [PMID 19054763]; TNFSF10 [PMID 19939880]; TP53 [PMID 19812371].
CASP2 is affected by (+)-catechin [PMID 24763279]; (-)-citrinin [PMID 30428381]; (-)-demecolcine [PMID 23649840]; (R)-homocamptothecin [PMID 14757846]; (S)-naringenin [PMID 36235125]; 17beta-estradiol [PMID 15598610, 20106945, 21632981, 21826169]; 2,3,7,8-tetrachlorodibenzodioxine [PMID 21570461, 22574217]; 3,3',5,5'-tetraiodothyroacetic acid [PMID 35151786]; 3-chloropropane-1,2-diol [PMID 27732882]; 4,4'-sulfonyldiphenol [PMID 31601247]; 4-hydroxyphenyl retinamide [PMID 16972258]; 5-fluorouracil [PMID 34151400]; Arsenic [PMID 19962721, 27838757]; Arsenic Trioxide [PMID 9801394, 17530438, 31207538]; CD437 [PMID 9343396]; CGP 52608 [PMID 28238834]; Cinobufotalin [PMID 22898211]; Clonidine [PMID 28115640]; Delta(9)-tetrahydrocannabinol [PMID 29691375]; Docetaxel [PMID 17308071, 19715609]; Glyphosate [PMID 31295307]; N(alpha)-methyl-L-tryptophan [PMID 31054353]; N-[2-amino-6-[(4-fluorophenyl)methylamino]-3-pyridinyl]carbamic acid ethyl ester [PMID 9804146]; N-acetyl-L-cysteine [PMID 30408460]; NS-398 [PMID 29242151].
CASP2 is affected by Resveratrol [PMID 15763656, 16617056, 18089832, 25436977, 25667456, 29242151]; Terfenadine [PMID 16569656]; U0126 [PMID 21616090]; actinomycin D [PMID 10663630]; amsacrine [PMID 14757846]; anthra[1,9-cd]pyrazol-6(2H)-one [PMID 17317842]; benzo[a]pyrene [PMID 28651000, 32234424]; bis(2-chloroethyl) sulfide [PMID 16738803]; bisphenol A [PMID 21786754, 21826169, 25181051, 30816183, 32528016, 33221593 and 3 more]; bortezomib [PMID 15509775, 16446371, 18723477]; brefeldin A [PMID 18723477]; butan-1-ol [PMID 29432896]; butanal [PMID 26079696]; cadmium atom [PMID 35301059]; cadmium dichloride [PMID 12160620, 19426795, 31207538]; caffeine [PMID 16777994, 35688186]; camptothecin [PMID 14757846]; cannabidiol [PMID 30096889]; capsaicin [PMID 19939880]; carbamazepine [PMID 24752500]; casticin [PMID 27862857]; chelerythrine [PMID 26124276]; chromium(6+) [PMID 15831465]; cisplatin [PMID 10663630, 20623183]; copper(II) sulfate [PMID 19549813].
CASP2 is affected by coumarin [PMID 35688186]; curcumin [PMID 16101141]; cyclosporin A [PMID 25562108]; diclofenac [PMID 16388830, 24752500]; dicrotophos [PMID 28302478]; diepoxybutane [PMID 29792945]; diethyl maleate [PMID 11875189]; dimethylarsinic acid [PMID 23994116]; doxorubicin [PMID 14757846, 15917298, 19801490, 22609468, 30769864]; epichlorohydrin [PMID 29792945]; ethanol [PMID 29432896]; etoposide [PMID 14757846]; flavanones [PMID 21616090]; gardenin B [PMID 27423764]; hydrogen peroxide [PMID 18951874, 28400100]; isobutanol [PMID 29432896]; leflunomide [PMID 28988120]; lithocholic acid [PMID 19054763]; lovastatin [PMID 12933658, 16234849]; mechlorethamine [PMID 16738803]; methotrexate [PMID 24449571]; methyl 4alpha-methylergost-8,24(28)-diene-3,11-dion-26-oate [PMID 20557081]; methyl methanesulfonate [PMID 23649840]; mitoxantrone [PMID 14757846]; norfloxacin [PMID 32320760].
CASP2 is affected by ochratoxin A [PMID 30428381]; oxybuprocaine [PMID 27590991]; paraquat [PMID 18836921]; phenylephrine [PMID 31605733]; picoxystrobin [PMID 33512557]; podophyllotoxin [PMID 21916509]; polychlorobiphenyl [PMID 21334430]; propylparaben [PMID 24481588]; pyrethrins [PMID 35321623]; quercetin [PMID 22555976]; silibinin [PMID 16777994]; sirolimus [PMID 15767555]; sodium arsenite [PMID 12760830, 19072884, 21642427]; sodium chloride [PMID 23634900]; sodium cyanate [PMID 28400100]; staurosporine [PMID 10663630, 26124276]; thapsigargin [PMID 16388830]; theophylline [PMID 18951874]; topotecan [PMID 19812371]; tunicamycin [PMID 16388830, 22378314]; valproic acid [PMID 25979313]; vorinostat [PMID 15897598]; zoledronic acid [PMID 19036117].
CASP2 is in a complex with RORA.